Organism: Homo sapiens

Regulation collected from pathway and interaction resources:
1. E2F4 (Transcription factor E2F4) regulates transcription of [this gene product] [HTRIdb; PMID 17531812]
2. ESR1 (Estrogen receptor) regulates transcription of [this gene product] [HTRIdb, PAZAR, ReMap, DoRothEA confidence B; PMID 18414489]

Intercellular roles and location: intracellular, transmembrane

Target: SYT12
Identifier: Q8IV01
Protein name: Synaptotagmin-12